Cell signal pathway that p42 utilizes to suppress tumor growth by controlling PI3K activity through UPS
P42 Ebp1 regulates the proteasomal degradation of the p85 regulatory subunit of PI3K by recruiting a chaperone-E3 ligase complex HSP70/CHIP. H R Ko, et al. Cell Death Dis. 2014 Mar;5(3):e1131. PMC3973206, F7

Schematic diagram of the cell signal pathway that p42 utilizes to suppress tumor growth by controlling PI3K activity through UPS. As most of the tumor cells exhibit an extremely low level of p42 protein, p85 may not have had access to the HSP70/CHIP-mediated ubiquitination and degradation in tumors, allowing higher activation of PI3K. However, once p42 protein level is upregulated, p42 provides p85 to HSP70/CHIP complex for the degradation of p85 by interacting with p85 and HSP70/CHIP, thereby inhibiting PI3K activity
